MNXR182738: TrnRxn_cpd30685

Reaction: 3-[[(2S)-2,4-dihydroxy-3,3-dimethylbutanoyl]amino]propanoic acid (MNXM483448) [side 1] = 3-[[(2S)-2,4-dihydroxy-3,3-dimethylbutanoyl]amino]propanoic acid (MNXM483448) [side 2]
Mass and charge balanced. Transport between compartments.
Compounds:
- 3-[[(2S)-2,4-dihydroxy-3,3-dimethylbutanoyl]amino]propanoic acid (MNXM483448; seedM:cpd30685)

The same reaction in each source database:
- ModelSEED rxn39130 (TrnRxn_cpd30685): 3-[[(2S)-2,4-dihydroxy-3,3-dimethylbutanoyl]amino]propanoic acid [inside] = 3-[[(2S)-2,4-dihydroxy-3,3-dimethylbutanoyl]amino]propanoic acid [outside]
